Transport of natrium, AMPAR
KEGG network element N01883, Homo sapiens
Type: Reference

Definition:
Glutamate -> GRIA -> Na+

Steps:
1. Glutamate (L-Glutamate) activates GRIA (GRIA1, GRIA2, GRIA3, GRIA4).
2. GRIA leads to Na+ (Sodium cation).

Metabolites:
- L-Glutamate (C00025)
- Sodium cation (C01330)

Genes:
- GRIA1; glutamate ionotropic receptor AMPA type subunit 1 (GeneID 2890)
- GRIA2; glutamate ionotropic receptor AMPA type subunit 2 (GeneID 2891)
- GRIA3; glutamate ionotropic receptor AMPA type subunit 3 (GeneID 2892)
- GRIA4; glutamate ionotropic receptor AMPA type subunit 4 (GeneID 2893)

Network maps:
- Neuroactive ligand signaling (nt06544)

Pathways:
- Glutamatergic synapse (hsa04724)
- Neuroactive ligand signaling (hsa04082)

References:
- Gass JT and Olive MF. Glutamatergic substrates of drug addiction and alcoholism. Biochem Pharmacol 75:218-65 (2008) doi:10.1016/j.bcp.2007.06.039
- Pagonabarraga J et al. The role of glutamatergic neurotransmission in the motor and non-motor symptoms in Parkinson's disease: Clinical cases and a review of the literature. J Clin Neurosci 90:178-183 (2021) doi:10.1016/j.jocn.2021.05.056
